# ESPL1
Type: protein
Organism: Homo sapiens
Identifier: Q14674
Protein name: Separin

Curated causal relations that act on it:
1. PTTG1 (Securin) down-regulates the activity of ESPL1 by binding.
  Evidence (PMID 15737063; Homo sapiens): Prior to anaphase, separase is kept inactive by its inhibitor securin
2. CDK1 (Cyclin-dependent kinase 1) down-regulates ESPL1 by phosphorylation at Ser1126 (IAPSTNSsPVLKTKP).
  Evidence (PMID 11747808; Homo sapiens): Both cdc2/cyclinb1 and mapk (erk2) efficiently phosphorylate separase at its major inhibitory site in vitro
3. MAPK1 (Mitogen-activated protein kinase 1) down-regulates ESPL1 by phosphorylation at Ser1126 (IAPSTNSsPVLKTKP).
  Evidence (PMID 11747808; Homo sapiens): Both cdc2/cyclinb1 and mapk (erk2) efficiently phosphorylate separase at its major inhibitory site in vitro
4. PLK1 (Serine/threonine-protein kinase PLK1) down-regulates the activity of ESPL1 by phosphorylation at Ser1399 (KVNFSDDsDLEDPVS), Thr1363 (AGPHVPFtVFEEVCP).
  Evidence (PMID 17974570; Homo sapiens, HEK-293T cell): Although mutation of serine 1126 and threonine 1346 to alanine had no effect (lanes 2 and 5), additional mutation of threonine 1363 and serine 1399 rendered separase almost completely resistant to phosphorylation (lane 3). Serine 1399 seems to be the one residue within this large separase fragment that is most efficiently phosphorylated by polo-like kinase, because a corresponding point mutation was sufficient to reduce the labeling by 80% compared with wild type (lane 6).